Identification of a KRAS mutation in a patient with non-small cell lung cancer treated with chemoradiotherapy and panitumumab
Identification of a KRAS mutation in a patient with non-small cell lung cancer treated with chemoradiotherapy and panitumumab. Nicholas G Zaorsky, et al. Cancer Biol Ther. 2013 Oct 1;14(10):883-887. PMC3926884, F1

Figure 1. A PET-CT showed avidity in the lung mass (A). Bronchoscopic biopsy with subsequent DNA Sanger sequencing (B) identified a minor clone containing an activating, KRAS G12D mutation. A PET/CT after completion of radiation, chemotherapy, and panitumumab showed a partial response with reduced FDG uptake and residual disease in the mediastinum (C). Ion torrent sequencing revealed that the residual tumor cells harbor the same cancer gene mutations as the pretreatment tumor tissues, with the exception of G12D KRAS mutation being absent (D). In mCRC, which are predominantly adenocarcinomas, panitumumab halts the phosphorylation of KRAS-GDP, preventing activation of the KRAS/RAF/MEK/ERK pathway ([E], blocked pathways grayed out); however, activating mutations cause constitutive activation of the downstream pathway ([F], pathway no longer gray). In NSCLC, even when an activating KRAS mutation is present, all pathways contribute to cell cycle progression, proliferation, angiogenesis, metastasis, and production of EGFR ligands that cause radioresistance ([G], without panitumumab all pathways are active); with panitumumab, although the KRAS pathways may be constitutively activated, the overall number of effectors contributing to cancer cell proliferation is decreased ([H], panitumumab causes inactivation of pathways, now grayed out).

Text mining of the figure suggests these Homo sapiens genes: KRAS, AREG, IL4, EGFR, SHE, GRB2, MTOR
